Pathway figure: Protective effect of lactobacillus plantarum on alcoholic liver injury and regulating of keap-Nrf2-ARE signaling pathway in zebrafish larvae
Paper: Protective effect of lactobacillus plantarum on alcoholic liver injury and regulating of keap-Nrf2-ARE signaling pathway in zebrafish larvae. Yaping Liu, et al. PLoS One. 2019;14(9):e0222339. PMC6738915, F6
Possible Homo sapiens genes, matched automatically to the figure's text: KEAP1, CUL3, RBX1, MAF

Caption: Activated Nrf2 entered the cell nucleus after dissociating from Keap1 suppressing protein, and combined with Maf protein in the nucleus to form a heterodimer and then combined with ARE DNA sequence, therefore, initiated gene transcription controlled by AREThis path is called as Keap-Nrf2-ARE pathway.
